Relations of Homo sapiens UBE2J1 in Comparative Toxicogenomics Database, through Pathway Commons
Gene-to-gene relations here were derived automatically, often by joining two papers through a shared chemical. They need not mean that one gene acts on the other.

UBE2J1 has its expression controlled by NOG [PMID 27188386].
UBE2J1 is affected by (-)-demecolcine [PMID 23649840]; 17beta-hydroxy-17-methylestra-4,9,11-trien-3-one [PMID 16751804]; 17beta-hydroxy-5alpha-androstan-3-one [PMID 29581250]; Enterolactone [PMID 19167446]; FR900359 [PMID 37730182]; Lactic Acid [PMID 30851411]; Vincristine [PMID 23649840]; Zinc deficiency [PMID 22171008]; all-trans-retinoic acid [PMID 21934132, 33167477]; atrazine [PMID 22378314]; bis(2-ethylhexyl) phthalate [PMID 31163220]; bisphenol A [PMID 30903817]; butanal [PMID 26079696]; carbamazepine [PMID 25979313]; cobalt dichloride [PMID 19320972]; colforsin daropate hydrochloride [PMID 16751804]; coumarin [PMID 35688186]; coumestrol [PMID 19167446]; cyclosporin A [PMID 20106945, 21632981, 25562108, 27989131]; diethylstilbestrol [PMID 36621641]; dorsomorphin [PMID 27188386]; entinostat [PMID 26272509, 27188386]; ethyl methanesulfonate [PMID 23649840]; folic acid [PMID 27293554]; formaldehyde [PMID 23649840].
UBE2J1 is affected by isobutanol [PMID 29432896]; methyl methanesulfonate [PMID 23649840]; p-chloromercuribenzoic acid [PMID 26272509, 27188386]; temozolomide [PMID 31758290]; thapsigargin [PMID 22378314]; trichostatin A [PMID 26272509, 27188386]; tunicamycin [PMID 22378314, 29453283]; urethane [PMID 28818685]; valproic acid [PMID 23179753, 25979313, 27188386].